Organism: Homo sapiens
Category: Metabolite Pathway / Drug Action

Compounds and other labels in the diagram:
Pivmecillinam

Pathway: Pivmecillinam Drug Metabolism Action Pathway (SMP0143804, PW145472)